00950 - Isoquinoline alkaloid biosynthesis in Parageobacillus thermoglucosidasius
Subsystem of Parageobacillus thermoglucosidasius NCIMB 11955 genome-scale model (BioModels BIOMD0000001084), a genome-scale metabolic model of Parageobacillus thermoglucosidasius. It holds 5 reactions and 7 genes.

1. L-Aspartic acid:oxygen oxidoreductase (deaminating), EC 1.4.3.2, 1.4.3.16
   H2O + L-Aspartate + Oxygen -> Ammonium + H2O2 + Oxaloacetate  (cytosol)
   Genes: RTMO03769
   Rhea 19025; KEGG R00357; MetaNetX MNXR96088

2. L-Aspartate:2-oxoglutarate aminotransferase, EC 2.6.1.1
   2-Oxoglutarate + L-Aspartate <-> L-Glutamate + Oxaloacetate  (cytosol)
   Genes: RTMO03310 or RTMO04309
   Rhea 21824; KEGG R00355; MetaNetX MNXR96079

3. L-Phenylalanine:2-oxoglutarate aminotransferase, EC 2.6.1.57, 2.6.1.5, 2.6.1.9, 2.6.1.1
   L-Phenylalanine + 2-Oxoglutarate <-> Phenylpyruvate + L-Glutamate  (cytosol)
   Genes: RTMO00246 or RTMO03134 or RTMO04309 or RTMO03795 or RTMO00859 or RTMO03310
   Rhea 25152; KEGG R00694; MetaNetX MNXR126234

4. L-tyrosine:2-oxoglutarate aminotransferase, EC 2.6.1.5, 2.6.1.57
   L-Glutamate + 3-(4-Hydroxyphenyl)pyruvate <-> 2-Oxoglutarate + L-Tyrosine  (cytosol)
   Genes: RTMO00246 or RTMO04309 or RTMO03795 or RTMO00859 or RTMO03134 or RTMO03310
   Rhea 15093; KEGG R00734; MetaNetX MNXR105000

5. aromatic-amino-acid transaminase, EC 2.6.1.57
   L-Glutamate + 4-Methylthio-2-oxobutanoic -> 2-Oxoglutarate + L-Methionine  (cytosol)
   Genes: RTMO00246 or RTMO00859 or RTMO03134
   Rhea 25796; KEGG R07396; MetaNetX MNXR95923

Genes: RTMO03310, RTMO04309, RTMO03769, RTMO00246, RTMO03134, RTMO03795, RTMO00859